One subsystem of iE2348C_1286, a genome-scale metabolic model of Escherichia coli O127:H6 str. E2348/69: 4 reactions and 7 genes.

- Undecaprenyl phosphate-4-amino-4-deoxy-L-arabinose [cytosol] → Undecaprenyl phosphate-4-amino-4-deoxy-L-arabinose [periplasm]. Transport (cytoplasm to periplasm), no gene assigned. MetaNetX MNXR105114.
- ADP-L-glycero-D-manno-heptose + Glucosyl-glucosyl-galactosyl-glucosyl-inner core oligosaccharide lipid A → ADP + Core oligosaccharide lipid A + H+ in the cytosol. Heptosyltransferase IV (LPS core synthesis) (EC 2.4.1.56), encoded by E2348C_RS20765. MetaNetX MNXR100607.
- Periplasmic lipid A binding protein + 1' Phosphoethanolamin lipidIVa → 1' Phosphoethanolamin lipidIVa in the periplasm. Phosphoethanolamine lipid IVa transport via vector periplasm to extracellular, encoded by (E2348C_RS18670 and E2348C_RS24680 and E2348C_RS24685) or (E2348C_RS18670 and E2348C_RS24680 and E2348C_RS24685 and E2348C_RS18660). MetaNetX MNXR138264.
- 1' Phosphoethanolamin lipidIVa [periplasm] → Periplasmic lipid A binding protein [periplasm] + 1' Phosphoethanolamin lipidIVa [extracellular space]. Phosphoethanolamine lipid IVa transport via vector periplasm to extracellular, encoded by E2348C_RS00295 and E2348C_RS02845. MetaNetX MNXR138265.

Subsystem: Lipopolysaccharide Biosynthesis Recycling